L-glutaminyl-[protein] + serotonin = 5-serotonyl-L-glutamyl-[protein] + NH4(+)
Rhea reaction RHEA:66552

Left side:
- L-glutaminyl-[protein]: GENERIC:10207; reactive part L-glutamine residue (CHEBI:30011)
- serotonin [serotonin(1+)]: CHEBI:350546; formula C10H13N2O, charge 1; SMILES [NH3+]CCc1c[nH]c2ccc(O)cc12
Right side:
- 5-serotonyl-L-glutamyl-[protein]: GENERIC:17052; reactive part 5-glutamyl serotonin residue (CHEBI:167174)
- NH4(+) [ammonium]: CHEBI:28938; formula H4N, charge 1; SMILES [NH4+]
Reaction SMILES (left to right): *N[C@@H](CCC(N)=O)C(*)=O.[NH3+]CCC1=CNC2=CC=C(O)C=C12>>*N[C@@H](CCC(=O)NCC/C1=C/NC2=CC=C(O)C=C21)C(*)=O.[H][N+]([H])([H])[H]
Status: approved, chemically balanced.
Gene Ontology function: GO:0120294 peptide serotonyltransferase activity
Cross-references: MetaCyc RXN-19236

Enzymes curated in Swiss-Prot (7 proteins, 7 organisms):
- Bos taurus (Bovine): TGM2, Protein-glutamine gamma-glutamyltransferase 2 (P51176; physiological direction left-to-right; experimental; PMID:25128524)
- Cavia cutleri (Guinea pig): TGM2, Protein-glutamine gamma-glutamyltransferase 2 (P08587; physiological direction left-to-right; experimental; PMID:14697203, PMID:22858378)
- Homo sapiens (Human): TGM2, Protein-glutamine gamma-glutamyltransferase 2 (P21980; physiological direction left-to-right; experimental; PMID:30867594)
- Mus musculus (Mouse): Tgm2, Protein-glutamine gamma-glutamyltransferase 2 (P21981; physiological direction left-to-right; experimental; PMID:32116663)
- Gallus gallus (Chicken): TGM2, Protein-glutamine gamma-glutamyltransferase 2 (Q01841; physiological direction left-to-right; by similarity)
- Pagrus major (Red seabream) (Chrysophrys major): tgm2, Protein-glutamine gamma-glutamyltransferase 2 (P52181; physiological direction left-to-right; by similarity)
- Rattus norvegicus (Rat): Tgm2, Protein-glutamine gamma-glutamyltransferase 2 (Q9WVJ6; physiological direction left-to-right; by similarity)

Literature: PMID:24375797, PMID:20558776, PMID:30867594, PMID:22858378
